MNXR200590: reaction in the MetaNetX namespace

Reaction: a [selenium-carrier protein]-L-cysteine + a [selenocysteine lyase]-S-selenopersulfide = a [selenium-carrier protein]-S-selenopersulfide + a [selenocysteine lyase]-L-cysteine
Mass and charge balanced.
Compounds:
- a [selenium-carrier protein]-L-cysteine (MNXM1563100; metacycM:Selenium-Carrier-Protein-L-Cysteine), C3H5NOS*2, charge 0, SMILES [*]N[C@@H](CS)C([*])=O
- a [selenocysteine lyase]-S-selenopersulfide (MNXM1563103; metacycM:Selenocysteine-Lyase-S-selanyl-L-Cysteine), C3H5NOSSe*2, charge 0, SMILES [*]N[C@@H](CS[SeH])C([*])=O
- a [selenium-carrier protein]-S-selenopersulfide (MNXM1563101; metacycM:Selenium-Carrier-Protein-S-selanyl-L-Cysteine), C3H5NOSSe*2, charge 0, SMILES [*]N[C@@H](CS[SeH])C([*])=O
- a [selenocysteine lyase]-L-cysteine (MNXM1563102; metacycM:Selenocysteine-Lyase-L-Cysteine), C3H5NOS*2, charge 0, SMILES [*]N[C@@H](CS)C([*])=O

The same reaction in each source database:
- MetaCyc RXN0-7441: a [selenocysteine lyase]-S-selenopersulfide + a [selenium-carrier protein]-L-cysteine => a [selenocysteine lyase]-L-cysteine + a [selenium-carrier protein]-S-selenopersulfide
